MNXR108223: 4-deoxy-beta-D-gluc-4-enuronosyl-(1,3)-N-acetyl-D-galactosamine-6-sulfate 6-sulfohydrolase

Reaction: H(+) (MNXM1) + sulfate (MNXM58) + beta-D-4-deoxy-Delta(4)-GlcpA-(1->3)-beta-D-GalpNAc (MNXM731604) = beta-D-4-deoxy-Delta(4)-GlcpA-(1->3)-beta-D-GalpNAc6S (MNXM732979) + H2O (WATER)
Mass and charge balanced.
Compounds:
- H(+) (MNXM1; mnx:PROTON), H, charge 1, SMILES [H+]
- sulfate (MNXM58; chebi:16189), O4S, charge -2, SMILES O=S(=O)([O-])[O-]
- beta-D-4-deoxy-Delta(4)-GlcpA-(1->3)-beta-D-GalpNAc (MNXM731604; chebi:63263), C14H20NO11, charge -1, SMILES CC(=O)N[C@@H]1[C@@H](O[C@@H]2OC(C(=O)[O-])=C[C@H](O)[C@H]2O)[C@@H](O)[C@@H](CO)O[C@H]1O
- beta-D-4-deoxy-Delta(4)-GlcpA-(1->3)-beta-D-GalpNAc6S (MNXM732979; chebi:63267), C14H19NO14S, charge -2, SMILES CC(=O)N[C@@H]1[C@@H](O[C@@H]2OC(C(=O)[O-])=C[C@H](O)[C@H]2O)[C@@H](O)[C@@H](COS(=O)(=O)[O-])O[C@H]1O
- H2O (WATER; mnx:WATER), H2O, charge 0, SMILES [H]O[H]
EC numbers: 3.1.6.10 (chondro-6-sulfatase)

The same reaction in each source database:
- KEGG R03518 (4-deoxy-beta-D-gluc-4-enuronosyl-(1,3)-N-acetyl-D-galactosamine-6-sulfate 6-sulfohydrolase): 4-Deoxy-beta-D-gluc-4-enuronosyl-(1,3)-N-acetyl-D-galactosamine 6-sulfate + H2O <=> 4-Deoxy-beta-D-gluc-4-enuronosyl-(1,3)-N-acetyl-D-galactosamine + Sulfate
- MetaCyc CHONDRO-6-SULFATASE-RXN: 4-deoxy-beta-D-gluc-4-enuronosyl-(1,3)-N-acetyl--D-galactosamine 6-sulfate + H2O => H+ + 4-deoxy-beta-D-gluc-4-enuronosyl-(1,3)-N-acetyl-D-galactosamine + sulfate
- Rhea 10536: 4-deoxy-beta-D-gluc-4-enuronosyl-(1->3)-N-acetyl-D-galactosamine 6-sulfate + H2O = 4-deoxy-beta-D-gluc-4-enuronosyl-(1->3)-N-acetyl-D-galactosamine + sulfate + H(+)
- ModelSEED rxn02512 (4-Deoxy-beta-D-gluc-4-enuronosyl-(1,3)-N-acetyl-D-galactosamine-6-sulfate 6-sulfohydrolase; 4-Deoxy-beta-D-gluc-4-enuronosyl-(1,3)-N-acetyl-D-galactosamine-6-; 4-deoxy-beta-D-gluc-4-enuronosyl-(1,3)-N-acetyl-D-galactosamine-6-sulfate 6-sulfohydrolase; 4-deoxy-beta-D-gluc-4-enuronosyl-(1->3)-N-acetyl-D-galactosamine-6-sulfate 6-sulfohydrolase; R03518; chondro-6-sulfatase; sulfate 6-sulfohydrolase): H2O + 4-Deoxy-beta-D-gluc-4-enuronosyl-(1,3)-N-acetyl-D-galactosamine 6-sulfate = Sulfate + H+ + 4-Deoxy-beta-D-gluc-4-enuronosyl-(1,3)-N-acetyl-D-galactosamine
